CDK 4/6 inhibitors sensitize PIK3CA Mutant Breast Cancer to PI3K inhibitors
CDK 4/6 inhibitors sensitize PIK3CA Mutant Breast Cancer to PI3K inhibitors. Sadhna R. Vora, et al. Cancer Cell. ;26(1):136-149. PMC4155598, Figure 8

Combined inhibition of PI3K and Akt (indicated by the dashed bracket) is synergistic only in resistant models that maintain PIP3 and phosphorylation of Akt substrates (453R, T47DR). Combined inhibition of PI3K and mTOR or PI3K and CDK 4/6 (indicated by the solid brackets) is synergistic in all resistant models; including those that maintain PIP3 and phosphorylation of Akt substrates (453R, T47DR) and those that do not (MCF7R). * indicates that some resistant models maintain low level flux through the PI3K and Akt pathways.

Candidate Homo sapiens genes, from OCR of the figure and alias matching: MTOR, CDK6, CDK4, CCND1
